Type: complex
Organism: Homo sapiens

Targets:
- [this complex] up-regulates the quantity of ribosomal RNA (small molecule) by binding. PMID 29414516

Regulator: U3 snoRNP
Identifier: SIGNOR-C589
Members: NOP56, SNU13, FBL, small nucleolar RNA, NOP58